NVJ3 (SGD:S000002587)
Organism: Saccharomyces cerevisiae S288C
Type: Gene Ontology causal activity model

Annotated activities:
- NVJ3 acts causally upstream of or within lipid metabolic process [mutant phenotype: PMID 29146766]
- NVJ3 has phosphatidylinositol-3-phosphate binding [sequence similarity: PMID 26283797]
Other statements:
- NVJ3 (active in endoplasmic reticulum-vacuole membrane contact site) [direct assay: PMID 26283797]
- NVJ3 (active in nucleus-vacuole junction) [direct assay: PMID 26283797]